Organism: Shewanellaceae
Source: RegPrecise 3
Regulator type: Transcription factor
Genomes: Shewanella sp MR-4 (3 genes); Shewanella sp MR-7 (3 genes); Shewanella sp ANA-3 (3 genes); Shewanella oneidensis MR-1 (2 genes); Shewanella piezotolerans WP3 (2 genes); Shewanella putrefaciens CN-32 (2 genes); Shewanella baltica OS155 (3 genes); Shewanella amazonensis SB2B (3 genes); Shewanella sp W3-18-1 (2 genes); Shewanella woodyi ATCC 51908 (2 genes); Shewanella pealeana ATCC 700345 (2 genes); Shewanella halifaxensis HAW-EB4 (2 genes)
Most common sites: TATTGTCAT-(1)-GGTACAATT, AATTGTACC-(1)-ATGACAATA, AATTGTACG-(0)-CATACAATA, AATTGTTAC-(0)-CCTACAATT, TATTGTATG-(0)-CGTACAATT, TATTGTTAT-(1)-GGTACAATT

Regulated gene orthologs, most conserved first:
- SO2282 (Transcriptional regulator, GntR family): 12 of 12 genomes (Shewmr4_1753, Shewmr7_1833, Shewana3_2266, SO2282, swp_1877, Sputcn32_2134, Sbal_2383, Sama_2016, Sputw3181_1877, Swoo_1966, Spea_2527, Shal_1726)
- PF01810 (Transporter, LysE family): 11 of 12 genomes (Shewmr4_1754, Shewmr7_1834, Shewana3_2265, swp_1879, Sputcn32_2133, Sbal_2382, Sama_2015, Sputw3181_1878, Swoo_1967, Spea_2526, Shal_1727)
- PF07690 (Drug resistance transporter, Bcr/CflA subfamily): 6 of 12 genomes (Shewmr4_1751, Shewmr7_1831, Shewana3_2268, SO2280, Sbal_2385, Sama_2017)

Regulog: SO2282 - Shewanellaceae
Biological process: Metabolite transport
Regulator family: GntR/MocR
